pimaradiene synthase
EC 4.2.3.147
Class: Lyases > Carbon-oxygen lyases > Acting on phosphates
Systematic name: (+)-copalyl diphosphate-lyase (pimara-8(14),15-diene-forming)
Also called: PbmPIM1; PcmPIM1

## Reaction
- (+)-copalyl diphosphate = pimara-8(14),15-diene + diphosphate

## Reactions in KEGG
- Copalyl diphosphate <=> Pimaradiene + Diphosphate (R06299)

## Substrates
- (+)-copalyl diphosphate

## Products
- pimara-8(14),15-diene; diphosphate

## Pathways
- Diterpenoid biosynthesis (map00904)
- Biosynthesis of secondary metabolites (map01110)

## Comment
- Isolated from the plants Pinus banksiana (jack pine) and Pinus contorta (lodgepole pine).

## Orthologs
- pimaradiene synthase (PIM1, K20515)

## History
- EC 4.2.3.147 created 2014

## References
- Hall DE et al. Evolution of conifer diterpene synthases: diterpene resin acid biosynthesis in lodgepole pine and jack pine involves monofunctional and bifunctional diterpene synthases. Plant Physiol 161:600-16 (2013) PMID:23370714
